Relations of Homo sapiens EYS in Comparative Toxicogenomics Database, through Pathway Commons

EYS is affected by Arsenic [PMID 25304211]; Licochalcone B [PMID 33647349]; Polystyrenes [PMID 25102311]; aflatoxin B1 [PMID 30157460]; atrazine [PMID 22378314]; benzo[a]pyrene [PMID 27901495, 30157460]; bisphenol A [PMID 31601247]; dioxygen [PMID 26516004]; fulvestrant [PMID 31601247]; pentanal [PMID 26079696]; propanal [PMID 26079696]; sodium arsenite [PMID 29301061].